Compound: Fasoracetam
KEGG compound C13311
Also called: NS 105

## Properties
  Formula: C10H16N2O2
  Exact mass: 196.1212
  Mol weight: 196.25

## Cross-references
  CAS: 110958-19-5
  PubChem: 586055
  ChEBI: 31592
  NIKKAJI: J875.806I
